PRDM1: pathway-derived functional interactions
Reactome functional interaction network. Organism: Homo sapiens.

- PRDM1 acts on [expression control] BTN3A3, C4BPB, CD19, CORO1A, GUCY2C, ID3, IKZF3, INPPL1, IRF4, ITPR1, NR4A3, OLR1, SP110, SPI1, TRIM44, VEZF1, ZKSCAN2, ZSCAN31.
- PRDM1 is acted on by [expression control] BATF, JUND, RAD21.
- PRDM1 is functionally linked, without direction, to [same complex, shared input] SOX17, TFAP2C.